Pathway: peptidoglycan biosynthesis
Organism: Orientia tsutsugamushi (strain Boryong) (Rickettsia tsutsugamushi)

Class: Cell wall biogenesis

Member: UDP-N-acetylglucosamine 1-carboxyvinyltransferase, gene murA (OTBS_1615), UniProt A5CER5, EC 2.5.1.7
  phosphoenolpyruvate + UDP-N-acetyl-alpha-D-glucosamine = UDP-N-acetyl-3-O-(1-carboxyvinyl)-alpha-D-glucosamine + phosphate [RHEA:18681]
  Location: Cytoplasm
  Evidence for the pathway: by sequence model
Member: UDP-N-acetylenolpyruvoylglucosamine reductase, gene murB (OTBS_0599), UniProt A5CD21, EC 1.3.1.98
  UDP-N-acetyl-alpha-D-muramate + NADP(+) = UDP-N-acetyl-3-O-(1-carboxyvinyl)-alpha-D-glucosamine + NADPH + H(+) [RHEA:12248]
  Cofactors: FAD
  Location: Cytoplasm
  Function: Cell wall formation.
  Evidence for the pathway: by sequence model
Member: UDP-N-acetylmuramate--L-alanine ligase, gene murC (OTBS_0600), UniProt A5CD22, EC 6.3.2.8
  UDP-N-acetyl-alpha-D-muramate + L-alanine + ATP = UDP-N-acetyl-alpha-D-muramoyl-L-alanine + ADP + phosphate + H(+) [RHEA:23372]
  Location: Cytoplasm
  Function: Cell wall formation.
  Evidence for the pathway: by sequence model
Member: UDP-N-acetylglucosamine--N-acetylmuramyl-(pentapeptide) pyrophosphoryl-undecaprenol N-acetylglucosamine transferase, gene murG (OTBS_1530), UniProt A5CEL6, EC 2.4.1.227
  di-trans,octa-cis-undecaprenyl diphospho-N-acetyl-alpha-D-muramoyl-L-alanyl-D-glutamyl-meso-2,6-diaminopimeloyl-D-alanyl-D-alanine + UDP-N-acetyl-alpha-D-glucosamine = di-trans,octa-cis-undecaprenyl diphospho-[N-acetyl-alpha-D-glucosaminyl-(1->4)]-N-acetyl-alpha-D-muramoyl-L-alanyl-D-glutamyl-meso-2,6-diaminopimeloyl-D-alanyl-D-alanine + UDP + H(+) [RHEA:31227]
  Location: Cell inner membrane; Peripheral membrane protein; Cytoplasmic side
  Function: Cell wall formation. Catalyzes the transfer of a GlcNAc subunit on undecaprenyl-pyrophosphoryl-MurNAc-pentapeptide (lipid intermediate I) to form undecaprenyl-pyrophosphoryl-MurNAc-(pentapeptide)GlcNAc (lipid intermediate II).
  Evidence for the pathway: by sequence model
